Displacement, Serum thyroxine (T4) from transthyretin leads to Increased, Free serum thyroxine (T4)
Key event relationship 2246, AOP-Wiki
Upstream event: Displacement, Serum thyroxine (T4) from transthyretin
Downstream event: Increased, Free serum thyroxine (T4)

Part of:
- Interference with thyroid serum binding protein transthyretin and subsequent adverse human neurodevelopmental toxicity (AOP 152)